MIR484 (Homo sapiens): relations recorded in Comparative Toxicogenomics Database

MIR484 is affected by Carbon [PMID 26068961]; Licochalcone B [PMID 33647349]; beryllium sulfate [PMID 33197057]; ethanol [PMID 28545106]; paraquat [PMID 25314302].